# Drug habituation
Organism: Homo sapiens
Source: DisGeNet, disease

Members (115):
1. ABCC4, ABLIM1, ADARB2, AFF3, AGBL4, AKAP7, ANO4, APPL2, ATP1B1, BCAR3, BPIFA2, C19orf18, C5orf63, CADPS2, CCDC91, CD274, CDCP1, CDH13, CERS6, CFTR, CHCHD3, CHD1L, CHRM2, CHRNA5, CNR1, COLEC12, CSMD1, CSMD3, CSRNP3, CSRP3, CTNNA3, CXCL14, CYP2D6, DDX1, DNAH8, DOCK1, DRD2, DSCAM, EHHADH, EIPR1, ETV6, FAAH, FAM184A, FAM184B, FARP1, FHIT, FHOD3, FKBP15, FRMD4A, GBA3
2. GRIA4, GRIK2, GRM5, GRM7, HSPA12A, HYCC1, INSR, KLF12, LDLRAD3, LIMCH1, LRMDA, MACROD2, MKNK1, MPC1, MPP7, MSRA, MYO5C, MYO6, NME7, NPY, NRCAM, NRXN3, OPRD1, OPRM1, OR51E1, PACS1, PARVA, PATJ, PBX1, PCDH15, PDE1C, PIWIL1, PLA2R1, PMAIP1, POLR1D, PRKCE, PRKCH, PRPF4, QSOX1, RAD51B, RHBDD3, RTL6, SAMD4A, SEMA6D, SLC10A2, SLC22A3, SLC2A13, SLC45A2, SLC6A4, SLK
3. SPMIP5, SYNE1, TENM2, THSD4, TIAM2, TMPRSS7, TTC21B, WDR11, XKR4, XPO6, XYLT1, ZNF366, ZNF385D, ZNF606, ZNF804A